(+)-neomenthol dehydrogenase (SDR1, UniProt Q9M2E2)

Organism: Arabidopsis thaliana
EC: 1.1.1.208

Function
(+)-Neomenthol dehydrogenase is an enzyme found in the cytosol that catalyzes a reaction in monoterpenoid biosynthesis whereby (-)-menthone is converted into (+)-neomenthol.

Reactions catalysed
(-)-Menthone + NADPH + Hydrogen Ion => (+)-Neomenthol + NADP